MNXR196008: cinnamyl-alcohol dehydrogenase

Reaction: 4-hydroxycinnamyl alcohol (MNXM1368976) + NADP(+) (MNXM5) = H(+) (MNXM1) + (E)-4-coumaraldehyde (MNXM4534) + NADPH (MNXM738702)
Mass and charge balanced.
EC numbers: 1.1.1.195 (cinnamyl-alcohol dehydrogenase)

The same reaction in each source database:
- SABIO-RK 3739: NADP+ + 4-Coumaryl alcohol = H+ + NADPH + 4-Hydroxycinnamyl aldehyde
